Butanols
Rattus norvegicus, Comparative Toxicogenomics Database, MeSH D000440

Butanols results in increased expression of mRNA:
- Igfbp1 (PMID 12394292)
